lumped reaction in Xanthomonas oryzae
Subsystem of Konduru2020 - Genome-scale metabolic reconstruction and in silico analysis of rice leaf blight pathogen, Xanthomonas oryzae (BioModels MODEL1912100001), a genome-scale metabolic model of Xanthomonas oryzae. It holds 1 reaction.

1. BXDSF
   Biomass + cis-11-Methyl-2-dodecenoic acid + cis-Dodec-2-enoic acid + Xanthan =>  (cytosol or cell or cytosol)